COG6 (component of oligomeric golgi complex 6)
Signalling relations curated in SPIKE. Organism: Homo sapiens.

- Interacts with: RPS14 (IP) [PMID 16713569]; DRAP1 (IP) [PMID 16713569]